RHEA:87739: 4-iodobenzoate + ATP + CoA = 4-iodobenzoyl-CoA + AMP + diphosphate

Left side:
- 4-iodobenzoate: CHEBI:188473; formula C7H4IO2, charge -1
- ATP [ATP(4−)]: CHEBI:30616; formula C10H12N5O13P3, charge -4; SMILES Nc1ncnc2c1ncn2[C@@H]1O[C@H](COP(=O)([O-])OP(=O)([O-])OP(=O)([O-])[O-])[C@@H](O)[C@H]1O
- CoA [coenzyme A(4−)]: CHEBI:57287; formula C21H32N7O16P3S, charge -4; SMILES CC(C)(COP(=O)([O-])OP(=O)([O-])OC[C@H]1O[C@@H](n2cnc3c(N)ncnc32)[C@H](O)[C@@H]1OP(=O)([O-])[O-])[C@@H](O)C(=O)NCCC(=O)NCCS
Right side:
- 4-iodobenzoyl-CoA [4-iodobenzoyl-CoA(4−)]: CHEBI:188477; formula C28H35IN7O17P3S, charge -4
- AMP [adenosine 5'-monophosphate(2−)]: CHEBI:456215; formula C10H12N5O7P, charge -2; SMILES Nc1ncnc2c1ncn2[C@@H]1O[C@H](COP(=O)([O-])[O-])[C@@H](O)[C@H]1O
- diphosphate [diphosphate(3−)]: CHEBI:33019; formula HO7P2, charge -3; SMILES O=P([O-])([O-])OP(=O)([O-])O
Status: approved, chemically balanced.

Literature: PMID:15068371
